Organism: Bacillus subtilis 168
Source: SubtiWiki functional category

Genes and their functions (part 2 of 2):
- rsgI (BSU_13460): control of sigI activity
- rsiO (BSU_33250): control of Sig(sigO-rsoA) activity
- rsiV (BSU_27130): control of sigV activity
- rsiW (BSU_01740): control of sigW activity
- rsiX (BSU_23090): control of sigX activity
- sacP (BSU_38050): sucrose uptake and phosphorylation, control of sacT activity
- sacX (BSU_38410): sucrose uptake and phosphorylation, control of sacY activity
- sapB (BSU_06650): unknown
- sbp (BSU_15270): unknown
- sco (BSU_21750): maturation of cytochrome c oxidase caa3
- sdhA (BSU_28440): TCA cycle
- sdhB (BSU_28430): TCA cycle
- sdhC (BSU_28450): TCA cycle
- sdpB (BSU_33760): maturation of the sdpC toxin
- sdpI (BSU_33780): protection against SdpC
- secA (BSU_35300): protein secretion
- secDF (BSU_27650): protein secretion
- secE (BSU_01000): protein secretion
- secG (BSU_33630): protein secretion
- secY (BSU_01360): protein secretion
- sepF (BSU_15390): recruitment of ftsZ, recruits sftA to the Z-ring
- serA (BSU_23070): biosynthesis of serine
- shfA (BSU_00610): control of sporulation entry in neighbor cells
- sigX (BSU_23100): resistance to cationic antimcrobial peptides
- sipS (BSU_23310): protein secretion
- sipT (BSU_14410): protein secretion
- sipU (BSU_04010): protein secretion
- sipV (BSU_10490): protein secretion
- sipW (BSU_24630): biofilm formation
- skfE (BSU_01950): export of the spore killing factor skfA
- skfF (BSU_01960): export of the spore killing factor skfA
- sleB (BSU_22930): degration of the spore cortex, germination
- slp (BSU_14620): unknown
- spmA (BSU_23180): germination
- spoIID (BSU_36750): dissolution of the septal cell wall
- spoIIE (BSU_00640): control of sigF activity, required for normal formation of the asymmetric septum
- spoIIGA (BSU_15310): maturation of sigE
- spoIIIAA (BSU_24430): activation of sigG
- spoIIIAB (BSU_24420): activation of sigG
- spoIIIAC (BSU_24410): activation of sigG
- spoIIIAD (BSU_24400): activation of sigG
- spoIIIAE (BSU_24390): activation of sigG
- spoIIIAF (BSU_24380): activation of sigG
- spoIIIAG (BSU_24370): activation of sigG
- spoIIIAH (BSU_24360): activation of sigG, forespore encasement by the spore coat
- spoIIIE (BSU_16800): chromosome partition during sporulation
- spoIIIM (BSU_25060): closure of septal pore
- spoIIP (BSU_25530)
- spoIIQ (BSU_36550): forespore encasement by the spore coat
- spoIISA (BSU_12830): programmed cell death
- spoIVFA (BSU_27980): control of sigK activation
- spoIVFB (BSU_27970): processing of pro-sigma-K to active sigK
- spoVAA (BSU_23440): spore maturation
- spoVAB (BSU_23430): spore maturation
- spoVAC (BSU_23420): spore maturation
- spoVAD (BSU_23410): likely germination protein
- spoVAF (BSU_23390): spore germination
- spoVB (BSU_27670): spore cortex peptidoglycan synthesis
- spoVD (BSU_15170): synthesis of spore peptidoglycan
- spoVE (BSU_15210): spore cortex peptidoglycan synthesis
- spoVM (BSU_15810): initiation of spore coat assembly
- spoVV (BSU_15030): transport of dipicolinic acid across the outer forespore membrane
- sppA (BSU_29530): resistance to lantibiotics
- sppI (BSU_29520): inhibition of sppA protease activtiy
- spsG (BSU_37850): legionaminic acid synthesis
- srfAA (BSU_03480): antibiotic synthesis, biocontrol of fungal growth
- srfAB (BSU_03490): antibiotic synthesis
- srfAC (BSU_03510): antibiotic synthesis
- ssdC (BSU_04630): assembly of the spore cortex
- ssuA (BSU_08840): sulfonate uptake
- ssuB (BSU_08830): sulfonate uptake
- ssuC (BSU_08850): sulfonate uptake
- steT (BSU_12860): exchange of serine and threonine
- stoA (BSU_13840): spore cortex formation, maturation of spoVD in the forespore outer membrane
- sunI (BSU_21490): immunity to sublancin
- sunT (BSU_21470): sublancin export and processing
- sweC (BSU_24940): control of cwlO activity in peptidoglycan elongation
- sweD (BSU_24930): control of cwlO activity in peptidoglycan elongation
- swrB (BSU_16480): control of sigD activity
- swrC (BSU_06710): swarming motility
- tagB (BSU_35760): biosynthesis of teichoic acid
- tagF (BSU_35720): biosynthesis of teichoic acid
- tagG (BSU_35710): Biosynthesis of teichoic acid
- tagH (BSU_35700): Biosynthesis of teichoic acid
- tagO (BSU_35530): biosynthesis of teichoic acid
- tagT (BSU_35840): transfer of anionic cell wall polymers from lipid-linked precursors to peptidoglycan
- tagU (BSU_35650): transfer of anionic cell wall polymers from lipid-linked precursors to peptidoglycan
- tagV (BSU_35520): transfer of anionic cell wall polymers from lipid-linked precursors to peptidoglycan
- tapA (BSU_24640): biofilm formation
- tatAC (BSU_17710): TAT protein secretion
- tatAD (BSU_02630): TAT protein secretion
- tatAY (BSU_05980): TAT protein secretion
- tatCD (BSU_02640): TAT protein secretion
- tatCY (BSU_05990): TAT protein secretion
- tcyA (BSU_03610): cystine uptake
- tcyB (BSU_03600): cystine and diaminopimelate uptake
- tcyC (BSU_03590): cystine and diaminopimelate uptake
- tcyJ (BSU_29380): cystine and cysteinopantetheine uptake
- tcyK (BSU_29370): cystine and cysteinopantetheine uptake
- tcyL (BSU_29360): cystine and cysteinopantetheine uptake
- tcyM (BSU_29350): cystine and cysteinopantetheine uptake
- tcyN (BSU_29340): cystine and cysteinopantetheine uptake
- tcyP (BSU_09130): cystine and diaminopimelate uptake
- tetB (BSU_40770): resistance to tetracyclin
- thiT (BSU_30990): thiamine uptake
- thiU (BSU_13240): thiamine uptake
- thiV (BSU_13230): thiamine uptake
- thiW (BSU_13220): thiamine uptake
- thiX (BSU_13210): thiamine uptake
- tkmA (BSU_36260): control of protein tyrosine phosphorylation
- tlpA (BSU_31250): control of chemotaxis, sensing of acidic environments
- tlpB (BSU_31230): control of chemotaxis, sensing of alkaline environments
- tlpC (BSU_03440): control of chemotaxis
- tmrB (BSU_03140): resistance to tunicamycin
- treP (BSU_07800): trehalose uptake and phosphorylation
- trhA (BSU_21790): control of membrane homeostasis
- trpP (BSU_10010): tryptophan uptake
- tseB (BSU_22380): control of PBP 2A
- tuaB (BSU_35600): biosynthesis of teichuronic acid
- tuaE (BSU_35570): biosynthesis of teichuronic acid
- tuaF (BSU_35560): biosynthesis of teichuronic acid
- tufA (BSU_01130): translation
- txpA (BSU_26050): toxin
- ugtP (BSU_21920): synthesis of glucolipids and anchoring of lipoteichoic acid, inhibition of ftsZ assembly
- uppP (BSU_31150): synthesis of undecaprenyl phosphate as precursor for lipid II
- uptA (BSU_18190): recycling of undecaprenyl phosphate for peptidoglycan and teichoic acid biosynthesis
- walH (BSU_40390): control of cell wall metabolism
- walI (BSU_40380): control of cell wall metabolism
- walK (BSU_40400): control of cell wall metabolism
- xhlA (BSU_12790): host cell lysis
- xhlB (BSU_12800): host cell lysis
- xynP (BSU_17570): xylan utilization
- yabG (BSU_00430): modification of spore coat proteins
- yabM (BSU_00570): alternate pathway for peptidoglycan strand synthesis
- yabP (BSU_00600): sporulation
- yabT (BSU_00660): control of DNA integrity during spore development
- ybaR (BSU_01580): uptake of fumarate
- ybaS (BSU_01590): unknown
- ybcL (BSU_01890): unknown
- ybcM (BSU_01900): unknown
- ybdG (BSU_01990): unknown
- ybdK (BSU_02010): unknown
- ybeF (BSU_02150): unknown
- ybfB (BSU_02170): unknown
- ybfE (BSU_02180): unknown
- ybfF (BSU_02190): unknown
- ybfG (BSU_02200): unknown
- ybfH (BSU_02210): unknown
- ybgB (BSU_02380): unknown
- ybgF (BSU_02400): unknown
- ycbE (BSU_02480): glucarate uptake
- ycbK (BSU_02540): unknown
- ycbM (BSU_02560): unknown
- ycbO (BSU_02580): unknown
- ycbP (BSU_02590): unknown
- ycdA (BSU_02780): swarming motility
- yceD (BSU_02900): required for survival of ethanol stress
- yceJ (BSU_02960): unknown
- ycgA (BSU_03020): unknown
- ycgF (BSU_03090): unknown
- ycgH (BSU_03110): unknown
- ycgQ (BSU_03240): unknown
- ycgR (BSU_03250): unknown
- yciB (BSU_03350): unknown
- yckA (BSU_03370): unknown
- yckB (BSU_03380): unknown
- yckC (BSU_03390): unknown
- yclH (BSU_03730): unknown
- yclI (BSU_03740): unknown
- yclK (BSU_03760): unknown
- ycnB (BSU_03840): secretion of cyclic di-AMP
- ycnI (BSU_03940): copper homeostasis
- ycnJ (BSU_03950): uptake of copper
- ycnL (BSU_03970): unknown
- ycsG (BSU_04060): unknown
- ycxA (BSU_03530): unknown
- ycxB (BSU_03540): unknown
- ycxC (BSU_03550): unknown
- yczC (BSU_02710): unknown
- yczE (BSU_03580): unknown
- yczI (BSU_04120): unknown
- ydaK (BSU_04280): unknown
- ydaL (BSU_04290): synthesis of extracellular polysaccharide
- ydaP (BSU_04340): utilization of pyruvate
- ydbI (BSU_04480): unknown
- ydbJ (BSU_04490): unknown
- ydbK (BSU_04500): unknown
- ydbL (BSU_04510): unknown
- ydbO (BSU_04540): unknown
- ydbS (BSU_04590): confers resistence against antimicrobial compounds from B. amyloliquefaciens
- ydbT (BSU_04600): confers resistence against antimicrobial compounds from B. amyloliquefaciens
- ydcQ (BSU_04860): conjugative transfer of ICEBs1
- yddI (BSU_04980): unknown
- yddJ (BSU_04990): prevention of redundant transfer of ICEBs1 into host cells that already contain a copy of the element
- yddM (BSU_05030): unknown
- yddS (BSU_05090): unknown
- ydeG (BSU_05190): unknown
- ydeJ (BSU_05220): unknown
- ydeO (BSU_05280): unknown
- ydeR (BSU_05310): unknown
- ydfC (BSU_05360): unknown
- ydfH (BSU_05410): control of ydfJ expression
- ydfJ (BSU_05430): resistance to the membrane-acting antibiotic rhodomyrtone
- ydfR (BSU_05530): unknown
- ydfS (BSU_05540): stabilization of spore inner membrane proteins against wet heat
- ydgD (BSU_05590): unknown
- ydgF (BSU_05620): unknown
- ydgH (BSU_05650): unknown
- ydgK (BSU_05680): unknown
- ydhB (BSU_05690): unknown
- ydhH (BSU_05760): unknown
- ydiK (BSU_06000): unknown
- ydiL (BSU_06010): unknown
- ydjG (BSU_06190): targeting of pspA
- ydjH (BSU_06200): targeting of pspA
- ydjI (BSU_06210): targeting of pspA
- ydjJ (BSU_06220): unknown
- yebA (BSU_06350): unknown
- yebC (BSU_06380): unknown
- yebE (BSU_06400): unknown
- yecA (BSU_06550): unknown
- yeeG (BSU_06820): unknown
- yerB (BSU_06570): unknown
- yerD (BSU_06590): protection against paraquat stress
- yerH (BSU_06630): unknown
- yesK (BSU_06930): unknown
- yesL (BSU_06940): unknown
- yetF (BSU_07140): stabilization of spore inner membrane proteins against wet heat
- yetJ (BSU_07200): export of calcium, homeostasis
- yetK (BSU_07210): unknown
- yfhA (BSU_08460): acquisition of iron
- yfhI (BSU_08540): unknown
- yfhL (BSU_08580)
- yfhO (BSU_08610): lipoteichoic acid glycosylation
- yfhP (BSU_08620): unknown
- yfiB (BSU_08210): unknown
- yfiC (BSU_08220): unknown
- yfiG (BSU_08260): uptake of D-chiro-inositol
- yfiQ (BSU_08360): unknown
- yfiS (BSU_08380): unknown
- yfiU (BSU_08400): unknown
- yfiY (BSU_08440): acquisition of iron
- yfiZ (BSU_08450): acquisition of iron
- yfjD (BSU_08140): unknown
- yfjE (BSU_08130): unknown
- yfjF (BSU_08120): unknown
- yfjQ (BSU_08000): magnesium uptake
- yfkC (BSU_07940): resistance to osmotic downshock
- yfkF (BSU_07910): unknown
- yfkH (BSU_07900): survival of stress conditions
- yfkL (BSU_07860): unknown
- yfkQ (BSU_07790): germination
- yfkR (BSU_07780): germination
- yfkS (BSU_07770): germination, survival of of stress conditions
- yfkT (BSU_07760): germination
- yflA (BSU_07750): protection against paraquat stress
- yflI (BSU_07670): unknown
- yflS (BSU_07570): malate uptake
- yfmI (BSU_07460): unknown
- yfmO (BSU_07400): unknown
- yfmQ (BSU_07380): unknown
- yfnC (BSU_07320): unknown
- ygaD (BSU_08690): export of polymiyxin B
- ygaE (BSU_08700): unknown
- ygaO (BSU_08890): unknown
- ygzB (BSU_08740): unknown
- yhaH (BSU_10000): unknown
- yhaJ (BSU_09965): unknown
- yhaL (BSU_09940): Sporulation
- yhaP (BSU_09900): unknown
- yhaQ (BSU_09890): unknown
- yhaR (BSU_09880): unknown
- yhbJ (BSU_09000): unknown
- yhcA (BSU_09010): secretion of cyclic di-AMP
- yhcC (BSU_09030): unknown
- yhcE (BSU_09050): unknown
- yhcG (BSU_09070): unknown
- yhcH (BSU_09080): unknown
- yhcI (BSU_09090): unknown
- yhcJ (BSU_09110): unknown
- yhcN (BSU_09150): efficient spore germination
- yhcS (BSU_09200): anchoring of proteins to the cell wall
- yhdH (BSU_09470): unknown
- yhdK (BSU_09500): control of sigM activity
- yhdL (BSU_09510): control of sigM activity
- yhdT (BSU_09590): unknown
- yhdV (BSU_09610): export of flouride
- yhdY (BSU_09640): resistance to osmotic downshock
- yheC (BSU_09780): unknown
- yheD (BSU_09770): protection of the spore
- yhfA (BSU_10080): unknown
- yhfC (BSU_10180): unknown
- yhfQ (BSU_10330): iron uptake
- yhgE (BSU_10160): unknown
- yhjE (BSU_10480): unknown
- yhjN (BSU_10570): unknown
- yhjO (BSU_10580): unknown
- yhjP (BSU_10590): unknown
- yhzF (BSU_10009): unknown
- yidC1 (BSU_41040): membrane insertion of proteins and protein secretion
- yidC2 (BSU_23890): membrane insertion of proteins and protein secretion
- yisL (BSU_10760): unknown
- yisQ (BSU_10820): unknown
- yisU (BSU_10870): unknown
- yitE (BSU_10960): unknown
- yitG (BSU_10980): unknown
- yitJ (BSU_11010): methionine biosynthesis, tetrahydrofolate interconversion
- yitM (BSU_11040): protection of B. subtilis biofilms against competitors
- yitO (BSU_11055): unknown
- yitP (BSU_11070): unknown
- yitQ (BSU_11080): resistance to yitM
- yitR (BSU_11090): unknown
- yitT (BSU_11120): protection against paraquat stress
- yitZ (BSU_11180): unknown
- yizD (BSU_11549): unknown
- yjbB (BSU_11480): unknown
- yjbE (BSU_11510): unknown
- yjcA (BSU_11790): unknown
- yjcP (BSU_11940): unknown
- yjdJ (BSU_12070): unknown
- yjhA (BSU_12180): unknown
- yjkA (BSU_12240): unknown
- yjkB (BSU_12250): unknown
- yjlA (BSU_12260): unknown
- yjmB (BSU_12310): unknown
- yjnA (BSU_12400): unknown
- yjzD (BSU_11270): unknown
- ykcB (BSU_12880): unknown
- ykcC (BSU_12890): glycosylation of teichoic acids
- ykfD (BSU_13000): uptake of dipeptides
- ykjA (BSU_13060): unknown
- ykkC (BSU_13090): export/ detoxification of guanidine
- ykkD (BSU_13100): export/ detoxification of guanidine
- yknU (BSU_14320): unknown
- yknV (BSU_14330): unknown
- yknW (BSU_14340): resistence against sdpC toxin
- yknX (BSU_14350): resistence against sdpC toxin
- yknY (BSU_14360): resistance to sdpC toxin
- yknZ (BSU_14370): resistence against sdpC toxin
- ykoA (BSU_14420): unknown
- ykoH (BSU_13260): unknown
- ykoI (BSU_13270): unknown
- ykoS (BSU_13380): unknown
- ykoT (BSU_13390): unknown
- ykoX (BSU_13430): unknown
- ykrP (BSU_13520): unknown
- ykuC (BSU_14030): unknown
- ykuH (BSU_14080): unknown
- ykuT (BSU_14210): resistance to osmotic downshock
- ykvI (BSU_13710): unknown
- ykvU (BSU_13830): germination at high pressure
- ykyA: unknown
- ylaA (BSU_14710): unknown
- ylaB (BSU_14720): unknown
- ylaD (BSU_14740): control of sigma factor ylaC
- ylaF (BSU_14760): unknown
- ylaH (BSU_14780): unknown
- ylaJ (BSU_14800): efficient spore germination
- ylmG (BSU_15400): unknown
- yloB (BSU_15650): accumulation of calcium in the spore
- ylxX (BSU_15260): unknown
- ymcC (BSU_17070): unknown
- ymfD (BSU_16825): iron acquisition
- ymzD (BSU_17060): unknown
- ynaG (BSU_17550): unknown
- yncC (BSU_17630): unknown
- yndD (BSU_17750): Germination
- yndE (BSU_17760): germination
- yndF (BSU_17770): Germination
- yndG (BSU_17780): unknown
- yndJ (BSU_17800): unknown
- yndK (BSU_17810): unknown
- yneF (BSU_17910): unknown
- yneJ (BSU_17950): unknown
- yneK (BSU_17960): unknown
- yneN (BSU_18010): unknown
- ynfC (BSU_18110): unknown
- yngA (BSU_18170): glycosylation of teichoic acids
- yngL (BSU_18290): unknown
- ynxB (BSU_17470): unknown
- yoaB (BSU_18540): uptake of alpha-ketoglutarate
- yoaH (BSU_18610): control of chemotaxis
- yoaT (BSU_18750): unknown
- yobI (BSU_18970): unknown
- yobW (BSU_19110): unknown
- yocA (BSU_19130): unknown
- yocR (BSU_19340): unknown
- yocS (BSU_19350): unknown
- yodF (BSU_19580): unknown
- yodI (BSU_19610): unknown
- yoeA (BSU_18370): export of plipastatin
- yojA (BSU_19520): unknown
- yojB (BSU_19510): unknown
- yojI (BSU_19440): unknown
- yokB (BSU_21650): unknown
- yomK (BSU_21330): unknown
- yonS (BSU_21010): unknown
- yopA (BSU_20960): unknown
- yopD (BSU_20930): unknown
- yopH (BSU_20890): unknown
- ypbD (BSU_23010): unknown
- ypbE (BSU_23000): unknown
- ypdP (BSU_21980): queuosine precursor uptake
- ypeB (BSU_22920): assembly of sleB
- yphA (BSU_22860): unknown
- ypjA: unknown
- ypjB (BSU_22520): unknown
- ypjC (BSU_22510): unknown
- ypmS (BSU_21730): unknown
- ypmT (BSU_21720): unknown
- ypnP (BSU_21710): unknown
- yqaD (BSU_26360): unknown
- yqeB (BSU_25740): unknown
- yqeD (BSU_25720): unknown
- yqeW (BSU_25420): phosphate uptake
- yqeZ (BSU_25390): resistance against sublancin
- yqfB (BSU_25370): resistance against sublancin
- yqfU (BSU_25110): unknown
- yqgA (BSU_25050): unknown
- yqgB (BSU_25040): unknown
- yqgC (BSU_25030): unknown
- yqgE (BSU_25010): unknown
- yqgP (BSU_24870): cell division
- yqgU (BSU_24820): unknown
- yqgY (BSU_24780): unknown
- yqhB (BSU_24750): protection against stress conditions
- yqhL (BSU_24540): unknown
- yqhO (BSU_24510): unknown
- yqhP (BSU_24500): unknown
- yqhQ (BSU_24490): survival of stress conditions
- yqhV (BSU_24440): unknown
- yqjA (BSU_23950): unknown
- yqjU (BSU_23740): unknown
- yqjV (BSU_23730): unknown
- yqzF (BSU_24110): unknown
- yraO (BSU_26860): citrate uptake
- yrbF (BSU_27700): protein secretion
- yrbG (BSU_27680): unknown
- yrdR (BSU_26620): unknown
- yrhG (BSU_27200): unknown
- yrhK (BSU_27150): unknown
- yrhP (BSU_27100): unknown
- yrkA (BSU_26610): unknown
- yrkJ (BSU_26490): unknown
- yrkK (BSU_26480): unknown
- yrkO (BSU_26440): unknown
- yrkQ (BSU_26420): unknown
- yrkR (BSU_26410): unknown
- yrrI (BSU_27420): may control cell wall synthesis by the penicillin-binding proteins
- yrvD (BSU_27630): unknown
- ysdA (BSU_28840): unknown
- ysdB (BSU_28830): survival of heat stress
- ytaF (BSU_29070): unknown
- ytbD (BSU_29040): unknown
- ytcP (BSU_30170): uptake of polygalacturonan and rhamnogalacturonan
- ytcQ (BSU_30160): uptake of polygalacturonan and rhamnogalacturonan
- yteP (BSU_30135): uptake of polygalacturonan and rhamnogalacturonan
- ythA (BSU_30710): respiration
- ythB (BSU_30720): respiration
- ythP (BSU_30010): unknown
- ythQ (BSU_30000): unknown
- ytkC (BSU_30640): unknown
- ytlA (BSU_30595): unknown
- ytlC (BSU_30610): unknown
- ytlD (BSU_30620): unknown
- ytnM (BSU_29280): unknown
- ytrB (BSU_30450): unknown
- ytrC (BSU_30440): unknown
- ytrD (BSU_30430): unknown
- ytrE (BSU_30420): unknown
- ytrF (BSU_30410): unknown
- ytrG (BSU_30466): unknown
- ytrI (BSU_29240): spore cortex formation
- yttA (BSU_30360): unknown
- yttB (BSU_30350): unknown
- ytvB (BSU_30330): unknown
- ytvI (BSU_29160): unknown
- ytzA (BSU_29170): unknown
- yuaF (BSU_31020): involved in the control of membrane fluidity
- yubA (BSU_31160): may control cell wall synthesis by the penicillin-binding proteins
- yubD (BSU_31130): unknown
- yubF (BSU_31110): unknown
- yueB (BSU_31860): export of yfjA, yukE, yxiB, ywqH
- yueC (BSU_31850): export of yfjA, yukE, yxiB, ywqH
- yueF (BSU_31800): may control cell wall synthesis by the penicillin-binding proteins
- yufK (BSU_31510): unknown
- yufS (BSU_31590): unknown
- yugM (BSU_31340): unknown
- yugO (BSU_31322): potassium exporter
- yugS (BSU_31300): unknown
- yuiF (BSU_32040): uptake of histidine
- yuiG (BSU_32030): unknown
- yukB (BSU_31875): export of yfjA, yukE, yxiB, ywqH [PMID 39436054, 24828531, 23861817, 11973144]
- yunE (BSU_32380): unknown
- yusV (BSU_32940): acquisition of iron
- yutH (BSU_32270): protection of the spore
- yutK (BSU_32180): unknown
- yuxJ (BSU_31480): unknown
- yuzG (BSU_32120): unknown
- yvaD (BSU_33560): unknown
- yvaE (BSU_33570): unknown
- yvaQ (BSU_33690): control of chemotaxis
- yvbG (BSU_33850): unknown
- yvbI (BSU_33870): unknown
- yvbJ (BSU_33880): unknown
- yvbV (BSU_34000): unknown
- yvbW (BSU_34010): unknown
- yvcA (BSU_34850): complex colony development
- yvdB (BSU_34660): unknown
- yvdF (BSU_34620): starch and maltodextrin utilization
- yvdJ (BSU_34580): unknown
- yvdR (BSU_34500): unknown
- yvdS (BSU_34490): unknown
- yveA (BSU_34470): unknown
- yvfR (BSU_34090): unknown
- yvfS (BSU_34080): unknown
- yvfT (BSU_34070): unknown
- yvgJ (BSU_33360): biosynthesis of lipoteichoic acid
- yvgL (BSU_33380): unknown
- yvgM (BSU_33390): unknown
- yvgT (BSU_33460): unknown
- yvjA (BSU_35280): unknown
- yvkA (BSU_35210): unknown
- yvlA (BSU_35130): unknown
- yvlC (BSU_35110): resistance to nisin
- yvlD (BSU_35100): unknown
- yvmA (BSU_35090): biosynthesis of the extracellular iron chelator pulcherrimin
- yvoD (BSU_34980): unknown
- yvqJ (BSU_33140): unknown
- yvrA (BSU_33160): uptake of cobalamin
- yvrB (BSU_33170): uptake of cobalamin
- yvrC (BSU_33180): uptake of cobalamin
- yvrG (BSU_33210): regulation cell surface maintenance
- yvrN (BSU_33260): unknown
- yvrO (BSU_33270): unknown
- yvrP (BSU_33280): unknown
- yvsG (BSU_33350): unknown
- yvsH (BSU_33330): uptake of lysine
- ywaF (BSU_38440): unknown
- ywbA (BSU_38390): unknown
- ywbF (BSU_38340): unknown
- ywbG (BSU_38330): unknown
- ywbH (BSU_38320): unknown
- ywcA (BSU_38240): unknown
- ywcB (BSU_38230): unknown
- ywcE (BSU_38130): required for spore morphogenesis and germination
- ywcJ (BSU_38060): unknown
- ywdD (BSU_38000): unknown
- ywdE (BSU_37990): unknown
- ywdJ (BSU_37940): unknown
- ywdK (BSU_37930): unknown
- ywfA (BSU_37750): unknown
- ywfM (BSU_37630): unknown
- ywhC (BSU_37530): unknown
- ywiC (BSU_37300): unknown
- ywiE (BSU_37240): phospholipiid biosynthesis, protection against paraquat stress
- ywjA (BSU_37230): unknown
- ywjB (BSU_37220): unknown
- ywjE (BSU_37190): phospholipid biosynthesis
- ywkB (BSU_37040): unknown
- ywkF (BSU_36990): unknown
- ywlA (BSU_36980): unknown
- ywlD (BSU_36940): unknown
- ywmE (BSU_36720): survival of ethanol stress
- ywmF (BSU_36680): unknown
- ywnC (BSU_36610): unknown
- ywnF (BSU_36580): unknown
- ywnG (BSU_36570): unknown
- ywnJ (BSU_36540): unknown
- ywoB (BSU_36500): unknown
- ywoD (BSU_36480): unknown
- ywoG (BSU_36450): unknown
- ywrA (BSU_36130): chromate detoxification
- ywrB (BSU_36120): chromate detoxification
- ywrE (BSU_36090): unknown
- ywrK (BSU_36030): unknown
- ywtG (BSU_35830): unknown
- yxaC (BSU_40022): unknown
- yxaH (BSU_39970): unknown
- yxaI (BSU_39960): unknown
- yxaJ (BSU_39950): unknown
- yxaM (BSU_39930): unknown
- yxcA (BSU_39830): unknown
- yxcE (BSU_39790): unknown
- yxdK (BSU_39650): resistance against toxic peptides
- yxdL (BSU_39640): export of toxic peptides
- yxdM (BSU_39630): export of toxic peptides
- yxeC (BSU_39600): unknown
- yxeG (BSU_39560): unknown
- yxeM (BSU_39500): uptake and utilization of S-(2-succino)cysteine
- yxeN (BSU_39490): uptake and utilization of S-(2-succino)cysteine
- yxeO (BSU_39480): uptake and utilization of S-(2-succino)cysteine
- yxeR (BSU_39450): ethanolamine uptake/ export
- yxiO (BSU_39100): unknown
- yxjJ (BSU_38930): survival of stress conditions
- yxjM (BSU_38900): unknown
- yxjN (BSU_38890): unknown
- yxkD (BSU_38840): unknown
- yxkH (BSU_38800): unknown
- yxlA (BSU_38710): unknown
- yxlC (BSU_38690): control of sigY activity
- yxlF (BSU_38660): unknown
- yxlG (BSU_38650): unknown
- yxlH (BSU_38640): unknown
- yxxB (BSU_39440): unknown
- yxxF (BSU_39240): unknown
- yyaJ (BSU_40840): unknown
- yyaK (BSU_40830): unknown
- yyaM (BSU_40810): unknown
- yyaP (BSU_40760): unknown
- yybF (BSU_40660): unknown
- yybJ (BSU_40620): unknown
- yybK (BSU_40610): unknown
- yybL (BSU_40600): unknown
- yybO (BSU_40570): unknown
- yybP (BSU_40560): unknown
- yycA (BSU_40490): unknown
- yycB (BSU_40480): unknown
- yycQ (BSU_40260): unknown
- zagA (BSU_03360): supply of zinc from rpmE to folE
- znuA (BSU_02850): zinc uptake
- znuB (BSU_02870): zinc uptake
- znuC (BSU_02860): zinc uptake

Category: Membrane proteins (part 2 of 2)
